AMP biosynthesis via salvage pathway in Chromobacterium violaceum (strain ATCC 12472 / DSM 30191 / JCM 1249 / CCUG 213 / NBRC 12614 / NCIMB 9131 / NCTC 9757 / MK)

Class: Purine metabolism

Sub-pathway: AMP from ADP
Step 1 of 1: Adenylate kinase, gene adk (CV_3343), UniProt Q7NSS7, EC 2.7.4.3
  AMP + ATP = 2 ADP [RHEA:12973]
  Location: Cytoplasm
  Function: Catalyzes the reversible transfer of the terminal phosphate group between ATP and AMP. Plays an important role in cellular energy homeostasis and in adenine nucleotide metabolism.
  Evidence for the pathway: by sequence model

Sub-pathway: AMP from adenine
Step 1 of 1: Adenine phosphoribosyltransferase, gene apt (CV_3772), UniProt Q7NRK9, EC 2.4.2.7
  AMP + diphosphate = 5-phospho-alpha-D-ribose 1-diphosphate + adenine [RHEA:16609]
  Location: Cytoplasm
  Evidence for the pathway: by sequence model
